Reaction class: C1y-C2y:*-*:C1y+C1z+N1x-C1y+C1z+N2x; N1x-N2x:*-*:C1y+C8y-C2y+C8y
KEGG reaction class RC01593 (atom-type changes at the reaction centre, the different atoms and the matched atoms)

Substrate-product pairs
Vomilenine / 1,2-Dihydrovomilenine

Reactions
1,2-Dihydrovomilenine + NADP+ <=> Vomilenine + NADPH + H+ (R05878)

Pathways
Indole alkaloid biosynthesis (rn00901)
Metabolic pathways (rn01100)
Biosynthesis of secondary metabolites (rn01110)

Orthologs
vomilenine reductase [EC:1.5.1.32] (K27777)
